Organism: Salmonella paratyphi A (strain AKU_12601)

Member: Phosphomethylpyrimidine synthase, gene thiC (SSPA3716), UniProt B5BJR3, EC 4.1.99.17
  5-amino-1-(5-phospho-beta-D-ribosyl)imidazole + S-adenosyl-L-methionine = 4-amino-2-methyl-5-(phosphooxymethyl)pyrimidine + CO + 5'-deoxyadenosine + formate + L-methionine + 3 H(+) [RHEA:24840]
  Cofactors: [4Fe-4S] cluster
  Evidence for the pathway: by sequence model
Member: Thiazole synthase, gene thiG (SSPA3712), UniProt B5BJQ9, EC 2.8.1.10
  [ThiS sulfur-carrier protein]-C-terminal-Gly-aminoethanethioate + 2-iminoacetate + 1-deoxy-D-xylulose 5-phosphate = [ThiS sulfur-carrier protein]-C-terminal Gly-Gly + 2-[(2R,5Z)-2-carboxy-4-methylthiazol-5(2H)-ylidene]ethyl phosphate + 2 H2O + H(+) [RHEA:26297]
  Location: Cytoplasm
  Function: Catalyzes the rearrangement of 1-deoxy-D-xylulose 5-phosphate (DXP) to produce the thiazole phosphate moiety of thiamine. Sulfur is provided by the thiocarboxylate moiety of the carrier protein ThiS. In vitro, sulfur can be provided by H(2)S.
  Evidence for the pathway: by sequence model
Member: tRNA sulfurtransferase, gene thiI (SSPA2140), UniProt B5BDA7, EC 2.8.1.4
  [ThiI sulfur-carrier protein]-S-sulfanyl-L-cysteine + a uridine in tRNA + 2 reduced [2Fe-2S]-[ferredoxin] + ATP + H(+) = [ThiI sulfur-carrier protein]-L-cysteine + a 4-thiouridine in tRNA + 2 oxidized [2Fe-2S]-[ferredoxin] + AMP + diphosphate [RHEA:24176]
  [ThiS sulfur-carrier protein]-C-terminal Gly-Gly-AMP + S-sulfanyl-L-cysteinyl-[cysteine desulfurase] + AH2 = [ThiS sulfur-carrier protein]-C-terminal-Gly-aminoethanethioate + L-cysteinyl-[cysteine desulfurase] + A + AMP + 2 H(+) [RHEA:43340]
  Location: Cytoplasm
  Evidence for the pathway: by sequence model

Sub-pathway: 4-methyl-5-(2-phosphoethyl)-thiazole from 5-(2-hydroxyethyl)-4-methylthiazole
Step 1 of 1: Hydroxyethylthiazole kinase, gene thiM (SSPA0664), UniProt B5BF36, EC 2.7.1.50
  5-(2-hydroxyethyl)-4-methylthiazole + ATP = 4-methyl-5-(2-phosphooxyethyl)-thiazole + ADP + H(+) [RHEA:24212]
  Cofactors: Mg(2+)
  Evidence for the pathway: by sequence model

Sub-pathway: thiamine phosphate from 4-amino-2-methyl-5-diphosphomethylpyrimidine and 4-methyl-5-(2-phosphoethyl)-thiazole
Step 1 of 1: Thiamine-phosphate synthase, gene thiE (SSPA3715), UniProt B5BJR2, EC 2.5.1.3
  2-[(2R,5Z)-2-carboxy-4-methylthiazol-5(2H)-ylidene]ethyl phosphate + 4-amino-2-methyl-5-(diphosphooxymethyl)pyrimidine + 2 H(+) = thiamine phosphate + CO2 + diphosphate [RHEA:47844]
  2-(2-carboxy-4-methylthiazol-5-yl)ethyl phosphate + 4-amino-2-methyl-5-(diphosphooxymethyl)pyrimidine + 2 H(+) = thiamine phosphate + CO2 + diphosphate [RHEA:47848]
  4-methyl-5-(2-phosphooxyethyl)-thiazole + 4-amino-2-methyl-5-(diphosphooxymethyl)pyrimidine + H(+) = thiamine phosphate + diphosphate [RHEA:22328]
  Cofactors: Mg(2+)
  Evidence for the pathway: by sequence model

Sub-pathway: thiamine phosphate from thiamine
Step 1 of 1: Thiamine kinase, gene thiK (SSPA1528), UniProt B5BAG8, EC 2.7.1.89
  thiamine + ATP => thiamine phosphate + ADP + H(+) [RHEA:12012]
  Evidence for the pathway: by sequence model

Pathway: thiamine diphosphate biosynthesis (cofactor biosynthesis) in Salmonella paratyphi A (strain AKU_12601).
